Inositol phosphate metabolism in Sungouiella intermedia (part 2 of 2)
Subsystem of sintGEM, a genome-scale metabolic model of Sungouiella intermedia. It holds 200 reactions and 18 genes.

105. PI 3,5-P2 phosphatase (1-16:0, 2-16:1), cell envelope, EC 3.1.3.-, 3.1.3.36
   H2O + 1-phosphatidyl-1D-myo-inositol 3,5-bisphosphate (1-16:0, 2-16:1) -> 1-phosphatidyl-1D-myo-inositol 3-phosphate (1-16:0, 2-16:1) + phosphate  (cell envelope)
   Genes: YNL106C or YNL106C
   Evidence: PMID 22345606

106. PI 3-P phosphatase (1-16:0, 2-16:1), cell envelope, EC 3.1.3.-, 3.1.3.36
   H2O + 1-phosphatidyl-1D-myo-inositol 3-phosphate (1-16:0, 2-16:1) -> 1-phosphatidyl-1D-myo-inositol (1-16:0, 2-16:1) + phosphate  (cell envelope)
   Genes: YNL106C or YNL106C
   Evidence: PMID 22345606

107. phosphatidylinositol 4-kinase (1-16:0, 2-16:1), cell envelope, EC 2.7.1.67
   ATP + 1-phosphatidyl-1D-myo-inositol (1-16:0, 2-16:1) -> H+ + ADP + 1-phosphatidyl-1D-myo-inositol 4-phosphate (1-16:0, 2-16:1)  (cell envelope)
   Genes: YJL100W or YLR305C
   Evidence: PMID 22345606

108. PI 4-P 5-kinase (1-16:0, 2-16:1), cell envelope, EC 2.7.1.68
   ATP + 1-phosphatidyl-1D-myo-inositol 4-phosphate (1-16:0, 2-16:1) -> H+ + ADP + 1-phosphatidyl-1D-myo-inositol 4,5-bisphosphate (1-16:0, 2-16:1)  (cell envelope)
   Genes: YDR208W
   Evidence: PMID 22345606

109. PI 4,5-P2 phosphatase (1-16:0, 2-16:1), cell envelope, EC 3.1.3.-, 3.1.3.36
   1-phosphatidyl-1D-myo-inositol 4,5-bisphosphate (1-16:0, 2-16:1) + H2O -> 1-phosphatidyl-1D-myo-inositol 4-phosphate (1-16:0, 2-16:1) + phosphate  (cell envelope)
   Genes: YNL106C or YNL106C
   Evidence: PMID 22345606

110. PI 4-P phosphatase (1-16:0, 2-16:1), cell envelope, EC 3.1.3.-, 3.1.3.36
   1-phosphatidyl-1D-myo-inositol 4-phosphate (1-16:0, 2-16:1) + H2O -> 1-phosphatidyl-1D-myo-inositol (1-16:0, 2-16:1) + phosphate  (cell envelope)
   Genes: YNL106C or YNL106C
   Evidence: PMID 22345606

111. PI 3,5-P2 phosphatase (1-16:1, 2-16:1), cell envelope, EC 3.1.3.-, 3.1.3.36
   H2O + 1-phosphatidyl-1D-myo-inositol 3,5-bisphosphate (1-16:1, 2-16:1) -> phosphate + 1-phosphatidyl-1D-myo-inositol 3-phosphate (1-16:1, 2-16:1)  (cell envelope)
   Genes: YNL106C or YNL106C
   Evidence: PMID 22345606

112. PI 3-P phosphatase (1-16:1, 2-16:1), cell envelope, EC 3.1.3.-, 3.1.3.36
   H2O + 1-phosphatidyl-1D-myo-inositol 3-phosphate (1-16:1, 2-16:1) -> 1-phosphatidyl-1D-myo-inositol (1-16:1, 2-16:1) + phosphate  (cell envelope)
   Genes: YNL106C or YNL106C
   Evidence: PMID 22345606

113. phosphatidylinositol 4-kinase (1-16:1, 2-16:1), cell envelope, EC 2.7.1.67
   ATP + 1-phosphatidyl-1D-myo-inositol (1-16:1, 2-16:1) -> H+ + ADP + 1-phosphatidyl-1D-myo-inositol 4-phosphate (1-16:1, 2-16:1)  (cell envelope)
   Genes: YJL100W or YLR305C
   Evidence: PMID 22345606

114. PI 4-P 5-kinase (1-16:1, 2-16:1), cell envelope, EC 2.7.1.68
   ATP + 1-phosphatidyl-1D-myo-inositol 4-phosphate (1-16:1, 2-16:1) -> H+ + ADP + 1-phosphatidyl-1D-myo-inositol 4,5-bisphosphate (1-16:1, 2-16:1)  (cell envelope)
   Genes: YDR208W
   Evidence: PMID 22345606

115. PI 4,5-P2 phosphatase (1-16:1, 2-16:1), cell envelope, EC 3.1.3.-, 3.1.3.36
   1-phosphatidyl-1D-myo-inositol 4,5-bisphosphate (1-16:1, 2-16:1) + H2O -> 1-phosphatidyl-1D-myo-inositol 4-phosphate (1-16:1, 2-16:1) + phosphate  (cell envelope)
   Genes: YNL106C or YNL106C
   Evidence: PMID 22345606

116. PI 4-P phosphatase (1-16:1, 2-16:1), cell envelope, EC 3.1.3.-, 3.1.3.36
   1-phosphatidyl-1D-myo-inositol 4-phosphate (1-16:1, 2-16:1) + H2O -> 1-phosphatidyl-1D-myo-inositol (1-16:1, 2-16:1) + phosphate  (cell envelope)
   Genes: YNL106C or YNL106C
   Evidence: PMID 22345606

117. PI 3,5-P2 phosphatase (1-18:0, 2-16:1), cell envelope, EC 3.1.3.-, 3.1.3.36
   H2O + 1-phosphatidyl-1D-myo-inositol 3,5-bisphosphate (1-18:0, 2-16:1) -> phosphate + 1-phosphatidyl-1D-myo-inositol 3-phosphate (1-18:0, 2-16:1)  (cell envelope)
   Genes: YNL106C or YNL106C
   Evidence: PMID 22345606

118. PI 3-P phosphatase (1-18:0, 2-16:1), cell envelope, EC 3.1.3.-, 3.1.3.36
   H2O + 1-phosphatidyl-1D-myo-inositol 3-phosphate (1-18:0, 2-16:1) -> 1-phosphatidyl-1D-myo-inositol (1-18:0, 2-16:1) + phosphate  (cell envelope)
   Genes: YNL106C or YNL106C
   Evidence: PMID 22345606

119. phosphatidylinositol 4-kinase (1-18:0, 2-16:1), cell envelope, EC 2.7.1.67
   ATP + 1-phosphatidyl-1D-myo-inositol (1-18:0, 2-16:1) -> H+ + ADP + 1-phosphatidyl-1D-myo-inositol 4-phosphate (1-18:0, 2-16:1)  (cell envelope)
   Genes: YJL100W or YLR305C
   Evidence: PMID 22345606

120. PI 4-P 5-kinase (1-18:0, 2-16:1), cell envelope, EC 2.7.1.68
   ATP + 1-phosphatidyl-1D-myo-inositol 4-phosphate (1-18:0, 2-16:1) -> H+ + ADP + 1-phosphatidyl-1D-myo-inositol 4,5-bisphosphate (1-18:0, 2-16:1)  (cell envelope)
   Genes: YDR208W
   Evidence: PMID 22345606

121. PI 4,5-P2 phosphatase (1-18:0, 2-16:1), cell envelope, EC 3.1.3.-, 3.1.3.36
   1-phosphatidyl-1D-myo-inositol 4,5-bisphosphate (1-18:0, 2-16:1) + H2O -> 1-phosphatidyl-1D-myo-inositol 4-phosphate (1-18:0, 2-16:1) + phosphate  (cell envelope)
   Genes: YNL106C or YNL106C
   Evidence: PMID 22345606

122. PI 4-P phosphatase (1-18:0, 2-16:1), cell envelope, EC 3.1.3.-, 3.1.3.36
   1-phosphatidyl-1D-myo-inositol 4-phosphate (1-18:0, 2-16:1) + H2O -> 1-phosphatidyl-1D-myo-inositol (1-18:0, 2-16:1) + phosphate  (cell envelope)
   Genes: YNL106C or YNL106C
   Evidence: PMID 22345606

123. PI 3,5-P2 phosphatase (1-18:1, 2-16:1), cell envelope, EC 3.1.3.-, 3.1.3.36
   H2O + 1-phosphatidyl-1D-myo-inositol 3,5-bisphosphate (1-18:1, 2-16:1) -> phosphate + 1-phosphatidyl-1D-myo-inositol 3-phosphate (1-18:1, 2-16:1)  (cell envelope)
   Genes: YNL106C or YNL106C
   Evidence: PMID 22345606

124. PI 3-P phosphatase (1-18:1, 2-16:1), cell envelope, EC 3.1.3.-, 3.1.3.36
   H2O + 1-phosphatidyl-1D-myo-inositol 3-phosphate (1-18:1, 2-16:1) -> 1-phosphatidyl-1D-myo-inositol (1-18:1, 2-16:1) + phosphate  (cell envelope)
   Genes: YNL106C or YNL106C
   Evidence: PMID 22345606

125. phosphatidylinositol 4-kinase (1-18:1, 2-16:1), cell envelope, EC 2.7.1.67
   ATP + 1-phosphatidyl-1D-myo-inositol (1-18:1, 2-16:1) -> H+ + ADP + 1-phosphatidyl-1D-myo-inositol 4-phosphate (1-18:1, 2-16:1)  (cell envelope)
   Genes: YJL100W or YLR305C
   Evidence: PMID 22345606

126. PI 4-P 5-kinase (1-18:1, 2-16:1), cell envelope, EC 2.7.1.68
   ATP + 1-phosphatidyl-1D-myo-inositol 4-phosphate (1-18:1, 2-16:1) -> H+ + ADP + 1-phosphatidyl-1D-myo-inositol 4,5-bisphosphate (1-18:1, 2-16:1)  (cell envelope)
   Genes: YDR208W
   Evidence: PMID 22345606

127. PI 4,5-P2 phosphatase (1-18:1, 2-16:1), cell envelope, EC 3.1.3.-, 3.1.3.36
   1-phosphatidyl-1D-myo-inositol 4,5-bisphosphate (1-18:1, 2-16:1) + H2O -> 1-phosphatidyl-1D-myo-inositol 4-phosphate (1-18:1, 2-16:1) + phosphate  (cell envelope)
   Genes: YNL106C or YNL106C
   Evidence: PMID 22345606

128. PI 4-P phosphatase (1-18:1, 2-16:1), cell envelope, EC 3.1.3.-, 3.1.3.36
   1-phosphatidyl-1D-myo-inositol 4-phosphate (1-18:1, 2-16:1) + H2O -> 1-phosphatidyl-1D-myo-inositol (1-18:1, 2-16:1) + phosphate  (cell envelope)
   Genes: YNL106C or YNL106C
   Evidence: PMID 22345606

129. PI 3,5-P2 phosphatase (1-16:0, 2-18:1), cell envelope, EC 3.1.3.-, 3.1.3.36
   H2O + 1-phosphatidyl-1D-myo-inositol 3,5-bisphosphate (1-16:0, 2-18:1) -> phosphate + 1-phosphatidyl-1D-myo-inositol 3-phosphate (1-16:0, 2-18:1)  (cell envelope)
   Genes: YNL106C or YNL106C
   Evidence: PMID 22345606

130. PI 3-P phosphatase (1-16:0, 2-18:1), cell envelope, EC 3.1.3.-, 3.1.3.36
   H2O + 1-phosphatidyl-1D-myo-inositol 3-phosphate (1-16:0, 2-18:1) -> 1-phosphatidyl-1D-myo-inositol (1-16:0, 2-18:1) + phosphate  (cell envelope)
   Genes: YNL106C or YNL106C
   Evidence: PMID 22345606

131. phosphatidylinositol 4-kinase (1-16:0, 2-18:1), cell envelope, EC 2.7.1.67
   ATP + 1-phosphatidyl-1D-myo-inositol (1-16:0, 2-18:1) -> H+ + ADP + 1-phosphatidyl-1D-myo-inositol 4-phosphate (1-16:0, 2-18:1)  (cell envelope)
   Genes: YJL100W or YLR305C
   Evidence: PMID 22345606

132. PI 4-P 5-kinase (1-16:0, 2-18:1), cell envelope, EC 2.7.1.68
   ATP + 1-phosphatidyl-1D-myo-inositol 4-phosphate (1-16:0, 2-18:1) -> H+ + ADP + 1-phosphatidyl-1D-myo-inositol 4,5-bisphosphate (1-16:0, 2-18:1)  (cell envelope)
   Genes: YDR208W
   Evidence: PMID 22345606

133. PI 4,5-P2 phosphatase (1-16:0, 2-18:1), cell envelope, EC 3.1.3.-, 3.1.3.36
   1-phosphatidyl-1D-myo-inositol 4,5-bisphosphate (1-16:0, 2-18:1) + H2O -> 1-phosphatidyl-1D-myo-inositol 4-phosphate (1-16:0, 2-18:1) + phosphate  (cell envelope)
   Genes: YNL106C or YNL106C
   Evidence: PMID 22345606

134. PI 4-P phosphatase (1-16:0, 2-18:1), cell envelope, EC 3.1.3.-, 3.1.3.36
   1-phosphatidyl-1D-myo-inositol 4-phosphate (1-16:0, 2-18:1) + H2O -> 1-phosphatidyl-1D-myo-inositol (1-16:0, 2-18:1) + phosphate  (cell envelope)
   Genes: YNL106C or YNL106C
   Evidence: PMID 22345606

135. PI 3,5-P2 phosphatase (1-16:1, 2-18:1), cell envelope, EC 3.1.3.-, 3.1.3.36
   H2O + 1-phosphatidyl-1D-myo-inositol 3,5-bisphosphate (1-16:1, 2-18:1) -> phosphate + 1-phosphatidyl-1D-myo-inositol 3-phosphate (1-16:1, 2-18:1)  (cell envelope)
   Genes: YNL106C or YNL106C
   Evidence: PMID 22345606

136. PI 3-P phosphatase (1-16:1, 2-18:1), cell envelope, EC 3.1.3.-, 3.1.3.36
   H2O + 1-phosphatidyl-1D-myo-inositol 3-phosphate (1-16:1, 2-18:1) -> 1-phosphatidyl-1D-myo-inositol (1-16:1, 2-18:1) + phosphate  (cell envelope)
   Genes: YNL106C or YNL106C
   Evidence: PMID 22345606

137. phosphatidylinositol 4-kinase (1-16:1, 2-18:1), cell envelope, EC 2.7.1.67
   ATP + 1-phosphatidyl-1D-myo-inositol (1-16:1, 2-18:1) -> H+ + ADP + 1-phosphatidyl-1D-myo-inositol 4-phosphate (1-16:1, 2-18:1)  (cell envelope)
   Genes: YJL100W or YLR305C
   Evidence: PMID 22345606

138. PI 4-P 5-kinase (1-16:1, 2-18:1), cell envelope, EC 2.7.1.68
   ATP + 1-phosphatidyl-1D-myo-inositol 4-phosphate (1-16:1, 2-18:1) -> H+ + ADP + 1-phosphatidyl-1D-myo-inositol 4,5-bisphosphate (1-16:1, 2-18:1)  (cell envelope)
   Genes: YDR208W
   Evidence: PMID 22345606

139. PI 4,5-P2 phosphatase (1-16:1, 2-18:1), cell envelope, EC 3.1.3.-, 3.1.3.36
   1-phosphatidyl-1D-myo-inositol 4,5-bisphosphate (1-16:1, 2-18:1) + H2O -> 1-phosphatidyl-1D-myo-inositol 4-phosphate (1-16:1, 2-18:1) + phosphate  (cell envelope)
   Genes: YNL106C or YNL106C
   Evidence: PMID 22345606

140. PI 4-P phosphatase (1-16:1, 2-18:1), cell envelope, EC 3.1.3.-, 3.1.3.36
   1-phosphatidyl-1D-myo-inositol 4-phosphate (1-16:1, 2-18:1) + H2O -> 1-phosphatidyl-1D-myo-inositol (1-16:1, 2-18:1) + phosphate  (cell envelope)
   Genes: YNL106C or YNL106C
   Evidence: PMID 22345606

141. PI 3,5-P2 phosphatase (1-18:0, 2-18:1), cell envelope, EC 3.1.3.-, 3.1.3.36
   H2O + 1-phosphatidyl-1D-myo-inositol 3,5-bisphosphate (1-18:0, 2-18:1) -> phosphate + 1-phosphatidyl-1D-myo-inositol 3-phosphate (1-18:0, 2-18:1)  (cell envelope)
   Genes: YNL106C or YNL106C
   Evidence: PMID 22345606

142. PI 3-P phosphatase (1-18:0, 2-18:1), cell envelope, EC 3.1.3.-, 3.1.3.36
   H2O + 1-phosphatidyl-1D-myo-inositol 3-phosphate (1-18:0, 2-18:1) -> 1-phosphatidyl-1D-myo-inositol (1-18:0, 2-18:1) + phosphate  (cell envelope)
   Genes: YNL106C or YNL106C
   Evidence: PMID 22345606

143. phosphatidylinositol 4-kinase (1-18:0, 2-18:1), cell envelope, EC 2.7.1.67
   ATP + 1-phosphatidyl-1D-myo-inositol (1-18:0, 2-18:1) -> H+ + ADP + 1-phosphatidyl-1D-myo-inositol 4-phosphate (1-18:0, 2-18:1)  (cell envelope)
   Genes: YJL100W or YLR305C
   Evidence: PMID 22345606

144. PI 4-P 5-kinase (1-18:0, 2-18:1), cell envelope, EC 2.7.1.68
   ATP + 1-phosphatidyl-1D-myo-inositol 4-phosphate (1-18:0, 2-18:1) -> H+ + ADP + 1-phosphatidyl-1D-myo-inositol 4,5-bisphosphate (1-18:0, 2-18:1)  (cell envelope)
   Genes: YDR208W
   Evidence: PMID 22345606

145. PI 4,5-P2 phosphatase (1-18:0, 2-18:1), cell envelope, EC 3.1.3.-, 3.1.3.36
   1-phosphatidyl-1D-myo-inositol 4,5-bisphosphate (1-18:0, 2-18:1) + H2O -> 1-phosphatidyl-1D-myo-inositol 4-phosphate (1-18:0, 2-18:1) + phosphate  (cell envelope)
   Genes: YNL106C or YNL106C
   Evidence: PMID 22345606

146. PI 4-P phosphatase (1-18:0, 2-18:1), cell envelope, EC 3.1.3.-, 3.1.3.36
   1-phosphatidyl-1D-myo-inositol 4-phosphate (1-18:0, 2-18:1) + H2O -> 1-phosphatidyl-1D-myo-inositol (1-18:0, 2-18:1) + phosphate  (cell envelope)
   Genes: YNL106C or YNL106C
   Evidence: PMID 22345606

147. PI 3,5-P2 phosphatase (1-18:1, 2-18:1), cell envelope, EC 3.1.3.-, 3.1.3.36
   H2O + 1-phosphatidyl-1D-myo-inositol 3,5-bisphosphate (1-18:1, 2-18:1) -> phosphate + 1-phosphatidyl-1D-myo-inositol 3-phosphate (1-18:1, 2-18:1)  (cell envelope)
   Genes: YNL106C or YNL106C
   Evidence: PMID 22345606

148. PI 3-P phosphatase (1-18:1, 2-18:1), cell envelope, EC 3.1.3.-, 3.1.3.36
   H2O + 1-phosphatidyl-1D-myo-inositol 3-phosphate (1-18:1, 2-18:1) -> 1-phosphatidyl-1D-myo-inositol (1-18:1, 2-18:1) + phosphate  (cell envelope)
   Genes: YNL106C or YNL106C
   Evidence: PMID 22345606

149. phosphatidylinositol 4-kinase (1-18:1, 2-18:1), cell envelope, EC 2.7.1.67
   ATP + 1-phosphatidyl-1D-myo-inositol (1-18:1, 2-18:1) -> H+ + ADP + 1-phosphatidyl-1D-myo-inositol 4-phosphate (1-18:1, 2-18:1)  (cell envelope)
   Genes: YJL100W or YLR305C
   Evidence: PMID 22345606

150. PI 4-P 5-kinase (1-18:1, 2-18:1), cell envelope, EC 2.7.1.68
   ATP + 1-phosphatidyl-1D-myo-inositol 4-phosphate (1-18:1, 2-18:1) -> H+ + ADP + 1-phosphatidyl-1D-myo-inositol 4,5-bisphosphate (1-18:1, 2-18:1)  (cell envelope)
   Genes: YDR208W
   Evidence: PMID 22345606

151. PI 4,5-P2 phosphatase (1-18:1, 2-18:1), cell envelope, EC 3.1.3.-, 3.1.3.36
   1-phosphatidyl-1D-myo-inositol 4,5-bisphosphate (1-18:1, 2-18:1) + H2O -> 1-phosphatidyl-1D-myo-inositol 4-phosphate (1-18:1, 2-18:1) + phosphate  (cell envelope)
   Genes: YNL106C or YNL106C
   Evidence: PMID 22345606

152. PI 4-P phosphatase (1-18:1, 2-18:1), cell envelope, EC 3.1.3.-, 3.1.3.36
   1-phosphatidyl-1D-myo-inositol 4-phosphate (1-18:1, 2-18:1) + H2O -> 1-phosphatidyl-1D-myo-inositol (1-18:1, 2-18:1) + phosphate  (cell envelope)
   Genes: YNL106C or YNL106C
   Evidence: PMID 22345606

153. PI 3,5-P2 phosphatase (1-16:0, 2-16:1), cytoplasm, EC 3.1.3.-, 3.1.3.36
   H2O + 1-phosphatidyl-1D-myo-inositol 3,5-bisphosphate (1-16:0, 2-16:1) -> phosphate + 1-phosphatidyl-1D-myo-inositol 3-phosphate (1-16:0, 2-16:1)  (cytoplasm)
   Genes: YNL106C or YNL106C
   Evidence: PMID 22345606

154. PI 3-P phosphatase (1-16:0, 2-16:1), cytoplasm, EC 3.1.3.-, 3.1.3.36, 3.1.3.64
   H2O + 1-phosphatidyl-1D-myo-inositol 3-phosphate (1-16:0, 2-16:1) -> phosphate + 1-phosphatidyl-1D-myo-inositol (1-16:0, 2-16:1)  (cytoplasm)
   Genes: YNL106C or YNL106C
   Evidence: PMID 22345606

155. PI 3,5-P2 phosphatase (1-16:1, 2-16:1), cytoplasm, EC 3.1.3.-, 3.1.3.36
   H2O + 1-phosphatidyl-1D-myo-inositol 3,5-bisphosphate (1-16:1, 2-16:1) -> phosphate + 1-phosphatidyl-1D-myo-inositol 3-phosphate (1-16:1, 2-16:1)  (cytoplasm)
   Genes: YNL106C or YNL106C
   Evidence: PMID 22345606

156. PI 3-P phosphatase (1-16:1, 2-16:1), cytoplasm, EC 3.1.3.-, 3.1.3.36, 3.1.3.64
   H2O + 1-phosphatidyl-1D-myo-inositol 3-phosphate (1-16:1, 2-16:1) -> phosphate + 1-phosphatidyl-1D-myo-inositol (1-16:1, 2-16:1)  (cytoplasm)
   Genes: YNL106C or YNL106C
   Evidence: PMID 22345606

157. PI 3,5-P2 phosphatase (1-18:0, 2-16:1), cytoplasm, EC 3.1.3.-, 3.1.3.36
   H2O + 1-phosphatidyl-1D-myo-inositol 3,5-bisphosphate (1-18:0, 2-16:1) -> phosphate + 1-phosphatidyl-1D-myo-inositol 3-phosphate (1-18:0, 2-16:1)  (cytoplasm)
   Genes: YNL106C or YNL106C
   Evidence: PMID 22345606

158. PI 3-P phosphatase (1-18:0, 2-16:1), cytoplasm, EC 3.1.3.-, 3.1.3.36, 3.1.3.64
   H2O + 1-phosphatidyl-1D-myo-inositol 3-phosphate (1-18:0, 2-16:1) -> phosphate + 1-phosphatidyl-1D-myo-inositol (1-18:0, 2-16:1)  (cytoplasm)
   Genes: YNL106C or YNL106C
   Evidence: PMID 22345606

159. PI 3,5-P2 phosphatase (1-18:1, 2-16:1), cytoplasm, EC 3.1.3.-, 3.1.3.36
   H2O + 1-phosphatidyl-1D-myo-inositol 3,5-bisphosphate (1-18:1, 2-16:1) -> phosphate + 1-phosphatidyl-1D-myo-inositol 3-phosphate (1-18:1, 2-16:1)  (cytoplasm)
   Genes: YNL106C or YNL106C
   Evidence: PMID 22345606

160. PI 3-P phosphatase (1-18:1, 2-16:1), cytoplasm, EC 3.1.3.-, 3.1.3.36, 3.1.3.64
   H2O + 1-phosphatidyl-1D-myo-inositol 3-phosphate (1-18:1, 2-16:1) -> phosphate + 1-phosphatidyl-1D-myo-inositol (1-18:1, 2-16:1)  (cytoplasm)
   Genes: YNL106C or YNL106C
   Evidence: PMID 22345606

161. PI 3,5-P2 phosphatase (1-16:0, 2-18:1), cytoplasm, EC 3.1.3.-, 3.1.3.36
   H2O + 1-phosphatidyl-1D-myo-inositol 3,5-bisphosphate (1-16:0, 2-18:1) -> phosphate + 1-phosphatidyl-1D-myo-inositol 3-phosphate (1-16:0, 2-18:1)  (cytoplasm)
   Genes: YNL106C or YNL106C
   Evidence: PMID 22345606

162. PI 3-P phosphatase (1-16:0, 2-18:1), cytoplasm, EC 3.1.3.-, 3.1.3.36, 3.1.3.64
   H2O + 1-phosphatidyl-1D-myo-inositol 3-phosphate (1-16:0, 2-18:1) -> phosphate + 1-phosphatidyl-1D-myo-inositol (1-16:0, 2-18:1)  (cytoplasm)
   Genes: YNL106C or YNL106C
   Evidence: PMID 22345606

163. PI 3,5-P2 phosphatase (1-16:1, 2-18:1), cytoplasm, EC 3.1.3.-, 3.1.3.36
   H2O + 1-phosphatidyl-1D-myo-inositol 3,5-bisphosphate (1-16:1, 2-18:1) -> phosphate + 1-phosphatidyl-1D-myo-inositol 3-phosphate (1-16:1, 2-18:1)  (cytoplasm)
   Genes: YNL106C or YNL106C
   Evidence: PMID 22345606

164. PI 3-P phosphatase (1-16:1, 2-18:1), cytoplasm, EC 3.1.3.-, 3.1.3.36, 3.1.3.64
   H2O + 1-phosphatidyl-1D-myo-inositol 3-phosphate (1-16:1, 2-18:1) -> phosphate + 1-phosphatidyl-1D-myo-inositol (1-16:1, 2-18:1)  (cytoplasm)
   Genes: YNL106C or YNL106C
   Evidence: PMID 22345606

165. PI 3,5-P2 phosphatase (1-18:0, 2-18:1), cytoplasm, EC 3.1.3.-, 3.1.3.36
   H2O + 1-phosphatidyl-1D-myo-inositol 3,5-bisphosphate (1-18:0, 2-18:1) -> phosphate + 1-phosphatidyl-1D-myo-inositol 3-phosphate (1-18:0, 2-18:1)  (cytoplasm)
   Genes: YNL106C or YNL106C
   Evidence: PMID 22345606

166. PI 3-P phosphatase (1-18:0, 2-18:1), cytoplasm, EC 3.1.3.-, 3.1.3.36, 3.1.3.64
   H2O + 1-phosphatidyl-1D-myo-inositol 3-phosphate (1-18:0, 2-18:1) -> phosphate + 1-phosphatidyl-1D-myo-inositol (1-18:0, 2-18:1)  (cytoplasm)
   Genes: YNL106C or YNL106C
   Evidence: PMID 22345606

167. PI 3,5-P2 phosphatase (1-18:1, 2-18:1), cytoplasm, EC 3.1.3.-, 3.1.3.36
   H2O + 1-phosphatidyl-1D-myo-inositol 3,5-bisphosphate (1-18:1, 2-18:1) -> phosphate + 1-phosphatidyl-1D-myo-inositol 3-phosphate (1-18:1, 2-18:1)  (cytoplasm)
   Genes: YNL106C or YNL106C
   Evidence: PMID 22345606

168. PI 3-P phosphatase (1-18:1, 2-18:1), cytoplasm, EC 3.1.3.-, 3.1.3.36, 3.1.3.64
   H2O + 1-phosphatidyl-1D-myo-inositol 3-phosphate (1-18:1, 2-18:1) -> phosphate + 1-phosphatidyl-1D-myo-inositol (1-18:1, 2-18:1)  (cytoplasm)
   Genes: YNL106C or YNL106C
   Evidence: PMID 22345606

169. PI 4,5-P2 phosphatase (1-16:0, 2-16:1), cytoplasm, EC 3.1.3.-, 3.1.3.36
   H2O + 1-phosphatidyl-1D-myo-inositol 4,5-bisphosphate (1-16:0, 2-16:1) -> phosphate + 1-phosphatidyl-1D-myo-inositol 4-phosphate (1-16:0, 2-16:1)  (cytoplasm)
   Genes: YNL106C or YNL106C
   Evidence: PMID 22345606

170. PI 4-P phosphatase (1-16:0, 2-16:1), cytoplasm, EC 3.1.3.-, 3.1.3.36
   H2O + 1-phosphatidyl-1D-myo-inositol 4-phosphate (1-16:0, 2-16:1) -> phosphate + 1-phosphatidyl-1D-myo-inositol (1-16:0, 2-16:1)  (cytoplasm)
   Genes: YNL106C or YNL106C
   Evidence: PMID 22345606

171. PI 4,5-P2 phosphatase (1-16:1, 2-16:1), cytoplasm, EC 3.1.3.-, 3.1.3.36
   H2O + 1-phosphatidyl-1D-myo-inositol 4,5-bisphosphate (1-16:1, 2-16:1) -> phosphate + 1-phosphatidyl-1D-myo-inositol 4-phosphate (1-16:1, 2-16:1)  (cytoplasm)
   Genes: YNL106C or YNL106C
   Evidence: PMID 22345606

172. PI 4-P phosphatase (1-16:1, 2-16:1), cytoplasm, EC 3.1.3.-, 3.1.3.36
   H2O + 1-phosphatidyl-1D-myo-inositol 4-phosphate (1-16:1, 2-16:1) -> phosphate + 1-phosphatidyl-1D-myo-inositol (1-16:1, 2-16:1)  (cytoplasm)
   Genes: YNL106C or YNL106C
   Evidence: PMID 22345606

173. PI 4,5-P2 phosphatase (1-18:0, 2-16:1), cytoplasm, EC 3.1.3.-, 3.1.3.36
   H2O + 1-phosphatidyl-1D-myo-inositol 4,5-bisphosphate (1-18:0, 2-16:1) -> phosphate + 1-phosphatidyl-1D-myo-inositol 4-phosphate (1-18:0, 2-16:1)  (cytoplasm)
   Genes: YNL106C or YNL106C
   Evidence: PMID 22345606

174. PI 4-P phosphatase (1-18:0, 2-16:1), cytoplasm, EC 3.1.3.-, 3.1.3.36
   H2O + 1-phosphatidyl-1D-myo-inositol 4-phosphate (1-18:0, 2-16:1) -> phosphate + 1-phosphatidyl-1D-myo-inositol (1-18:0, 2-16:1)  (cytoplasm)
   Genes: YNL106C or YNL106C
   Evidence: PMID 22345606

175. PI 4,5-P2 phosphatase (1-18:1, 2-16:1), cytoplasm, EC 3.1.3.-, 3.1.3.36
   H2O + 1-phosphatidyl-1D-myo-inositol 4,5-bisphosphate (1-18:1, 2-16:1) -> phosphate + 1-phosphatidyl-1D-myo-inositol 4-phosphate (1-18:1, 2-16:1)  (cytoplasm)
   Genes: YNL106C or YNL106C
   Evidence: PMID 22345606

176. PI 4-P phosphatase (1-18:1, 2-16:1), cytoplasm, EC 3.1.3.-, 3.1.3.36
   H2O + 1-phosphatidyl-1D-myo-inositol 4-phosphate (1-18:1, 2-16:1) -> phosphate + 1-phosphatidyl-1D-myo-inositol (1-18:1, 2-16:1)  (cytoplasm)
   Genes: YNL106C or YNL106C
   Evidence: PMID 22345606

177. PI 4,5-P2 phosphatase (1-16:0, 2-18:1), cytoplasm, EC 3.1.3.-, 3.1.3.36
   H2O + 1-phosphatidyl-1D-myo-inositol 4,5-bisphosphate (1-16:0, 2-18:1) -> phosphate + 1-phosphatidyl-1D-myo-inositol 4-phosphate (1-16:0, 2-18:1)  (cytoplasm)
   Genes: YNL106C or YNL106C
   Evidence: PMID 22345606

178. PI 4-P phosphatase (1-16:0, 2-18:1), cytoplasm, EC 3.1.3.-, 3.1.3.36
   H2O + 1-phosphatidyl-1D-myo-inositol 4-phosphate (1-16:0, 2-18:1) -> phosphate + 1-phosphatidyl-1D-myo-inositol (1-16:0, 2-18:1)  (cytoplasm)
   Genes: YNL106C or YNL106C
   Evidence: PMID 22345606

179. PI 4,5-P2 phosphatase (1-16:1, 2-18:1), cytoplasm, EC 3.1.3.-, 3.1.3.36
   H2O + 1-phosphatidyl-1D-myo-inositol 4,5-bisphosphate (1-16:1, 2-18:1) -> phosphate + 1-phosphatidyl-1D-myo-inositol 4-phosphate (1-16:1, 2-18:1)  (cytoplasm)
   Genes: YNL106C or YNL106C
   Evidence: PMID 22345606

180. PI 4-P phosphatase (1-16:1, 2-18:1), cytoplasm, EC 3.1.3.-, 3.1.3.36
   H2O + 1-phosphatidyl-1D-myo-inositol 4-phosphate (1-16:1, 2-18:1) -> phosphate + 1-phosphatidyl-1D-myo-inositol (1-16:1, 2-18:1)  (cytoplasm)
   Genes: YNL106C or YNL106C
   Evidence: PMID 22345606

181. PI 4,5-P2 phosphatase (1-18:0, 2-18:1), cytoplasm, EC 3.1.3.-, 3.1.3.36
   H2O + 1-phosphatidyl-1D-myo-inositol 4,5-bisphosphate (1-18:0, 2-18:1) -> phosphate + 1-phosphatidyl-1D-myo-inositol 4-phosphate (1-18:0, 2-18:1)  (cytoplasm)
   Genes: YNL106C or YNL106C
   Evidence: PMID 22345606

182. PI 4-P phosphatase (1-18:0, 2-18:1), cytoplasm, EC 3.1.3.-, 3.1.3.36
   H2O + 1-phosphatidyl-1D-myo-inositol 4-phosphate (1-18:0, 2-18:1) -> phosphate + 1-phosphatidyl-1D-myo-inositol (1-18:0, 2-18:1)  (cytoplasm)
   Genes: YNL106C or YNL106C
   Evidence: PMID 22345606

183. PI 4,5-P2 phosphatase (1-18:1, 2-18:1), cytoplasm, EC 3.1.3.-, 3.1.3.36
   H2O + 1-phosphatidyl-1D-myo-inositol 4,5-bisphosphate (1-18:1, 2-18:1) -> phosphate + 1-phosphatidyl-1D-myo-inositol 4-phosphate (1-18:1, 2-18:1)  (cytoplasm)
   Genes: YNL106C or YNL106C
   Evidence: PMID 22345606

184. PI 4-P phosphatase (1-18:1, 2-18:1), cytoplasm, EC 3.1.3.-, 3.1.3.36
   H2O + 1-phosphatidyl-1D-myo-inositol 4-phosphate (1-18:1, 2-18:1) -> phosphate + 1-phosphatidyl-1D-myo-inositol (1-18:1, 2-18:1)  (cytoplasm)
   Genes: YNL106C or YNL106C
   Evidence: PMID 22345606

185. PI 4,5-P2 phosphatase (1-16:0, 2-16:1), ER membrane, EC 3.1.3.36
   H2O + 1-phosphatidyl-1D-myo-inositol 4,5-bisphosphate (1-16:0, 2-16:1) -> phosphate + 1-phosphatidyl-1D-myo-inositol 4-phosphate (1-16:0, 2-16:1)  (endoplasmic reticulum membrane)
   Genes: YOL065C
   Evidence: PMID 22345606

186. PI 4-P phosphatase (1-16:0, 2-16:1), ER membrane, EC 3.1.3.-
   H2O + 1-phosphatidyl-1D-myo-inositol 4-phosphate (1-16:0, 2-16:1) -> phosphate + 1-phosphatidyl-1D-myo-inositol (1-16:0, 2-16:1)  (endoplasmic reticulum membrane)
   Genes: YKL212W
   Evidence: PMID 22345606

187. PI 4,5-P2 phosphatase (1-16:1, 2-16:1), ER membrane, EC 3.1.3.36
   H2O + 1-phosphatidyl-1D-myo-inositol 4,5-bisphosphate (1-16:1, 2-16:1) -> phosphate + 1-phosphatidyl-1D-myo-inositol 4-phosphate (1-16:1, 2-16:1)  (endoplasmic reticulum membrane)
   Genes: YOL065C
   Evidence: PMID 22345606

188. PI 4-P phosphatase (1-16:1, 2-16:1), ER membrane, EC 3.1.3.-
   H2O + 1-phosphatidyl-1D-myo-inositol 4-phosphate (1-16:1, 2-16:1) -> phosphate + 1-phosphatidyl-1D-myo-inositol (1-16:1, 2-16:1)  (endoplasmic reticulum membrane)
   Genes: YKL212W
   Evidence: PMID 22345606

189. PI 4,5-P2 phosphatase (1-18:0, 2-16:1), ER membrane, EC 3.1.3.36
   H2O + 1-phosphatidyl-1D-myo-inositol 4,5-bisphosphate (1-18:0, 2-16:1) -> phosphate + 1-phosphatidyl-1D-myo-inositol 4-phosphate (1-18:0, 2-16:1)  (endoplasmic reticulum membrane)
   Genes: YOL065C
   Evidence: PMID 22345606

190. PI 4-P phosphatase (1-18:0, 2-16:1), ER membrane, EC 3.1.3.-
   H2O + 1-phosphatidyl-1D-myo-inositol 4-phosphate (1-18:0, 2-16:1) -> phosphate + 1-phosphatidyl-1D-myo-inositol (1-18:0, 2-16:1)  (endoplasmic reticulum membrane)
   Genes: YKL212W
   Evidence: PMID 22345606

191. PI 4,5-P2 phosphatase (1-18:1, 2-16:1), ER membrane, EC 3.1.3.36
   H2O + 1-phosphatidyl-1D-myo-inositol 4,5-bisphosphate (1-18:1, 2-16:1) -> phosphate + 1-phosphatidyl-1D-myo-inositol 4-phosphate (1-18:1, 2-16:1)  (endoplasmic reticulum membrane)
   Genes: YOL065C
   Evidence: PMID 22345606

192. PI 4-P phosphatase (1-18:1, 2-16:1), ER membrane, EC 3.1.3.-
   H2O + 1-phosphatidyl-1D-myo-inositol 4-phosphate (1-18:1, 2-16:1) -> phosphate + 1-phosphatidyl-1D-myo-inositol (1-18:1, 2-16:1)  (endoplasmic reticulum membrane)
   Genes: YKL212W
   Evidence: PMID 22345606

193. PI 4,5-P2 phosphatase (1-16:0, 2-18:1), ER membrane, EC 3.1.3.36
   H2O + 1-phosphatidyl-1D-myo-inositol 4,5-bisphosphate (1-16:0, 2-18:1) -> phosphate + 1-phosphatidyl-1D-myo-inositol 4-phosphate (1-16:0, 2-18:1)  (endoplasmic reticulum membrane)
   Genes: YOL065C
   Evidence: PMID 22345606

194. PI 4-P phosphatase (1-16:0, 2-18:1), ER membrane, EC 3.1.3.-
   H2O + 1-phosphatidyl-1D-myo-inositol 4-phosphate (1-16:0, 2-18:1) -> phosphate + 1-phosphatidyl-1D-myo-inositol (1-16:0, 2-18:1)  (endoplasmic reticulum membrane)
   Genes: YKL212W
   Evidence: PMID 22345606

195. PI 4,5-P2 phosphatase (1-16:1, 2-18:1), ER membrane, EC 3.1.3.36
   H2O + 1-phosphatidyl-1D-myo-inositol 4,5-bisphosphate (1-16:1, 2-18:1) -> phosphate + 1-phosphatidyl-1D-myo-inositol 4-phosphate (1-16:1, 2-18:1)  (endoplasmic reticulum membrane)
   Genes: YOL065C
   Evidence: PMID 22345606

196. PI 4-P phosphatase (1-16:1, 2-18:1), ER membrane, EC 3.1.3.-
   H2O + 1-phosphatidyl-1D-myo-inositol 4-phosphate (1-16:1, 2-18:1) -> phosphate + 1-phosphatidyl-1D-myo-inositol (1-16:1, 2-18:1)  (endoplasmic reticulum membrane)
   Genes: YKL212W
   Evidence: PMID 22345606

197. PI 4,5-P2 phosphatase (1-18:0, 2-18:1), ER membrane, EC 3.1.3.36
   H2O + 1-phosphatidyl-1D-myo-inositol 4,5-bisphosphate (1-18:0, 2-18:1) -> phosphate + 1-phosphatidyl-1D-myo-inositol 4-phosphate (1-18:0, 2-18:1)  (endoplasmic reticulum membrane)
   Genes: YOL065C
   Evidence: PMID 22345606

198. PI 4-P phosphatase (1-18:0, 2-18:1), ER membrane, EC 3.1.3.-
   H2O + 1-phosphatidyl-1D-myo-inositol 4-phosphate (1-18:0, 2-18:1) -> phosphate + 1-phosphatidyl-1D-myo-inositol (1-18:0, 2-18:1)  (endoplasmic reticulum membrane)
   Genes: YKL212W
   Evidence: PMID 22345606

199. PI 4,5-P2 phosphatase (1-18:1, 2-18:1), ER membrane, EC 3.1.3.36
   H2O + 1-phosphatidyl-1D-myo-inositol 4,5-bisphosphate (1-18:1, 2-18:1) -> phosphate + 1-phosphatidyl-1D-myo-inositol 4-phosphate (1-18:1, 2-18:1)  (endoplasmic reticulum membrane)
   Genes: YOL065C
   Evidence: PMID 22345606

200. PI 4-P phosphatase (1-18:1, 2-18:1), ER membrane, EC 3.1.3.-
   H2O + 1-phosphatidyl-1D-myo-inositol 4-phosphate (1-18:1, 2-18:1) -> phosphate + 1-phosphatidyl-1D-myo-inositol (1-18:1, 2-18:1)  (endoplasmic reticulum membrane)
   Genes: YKL212W
   Evidence: PMID 22345606